VAPA (Homo sapiens): relations recorded in Comparative Toxicogenomics Database
This database curates links between chemicals and genes. Its gene-to-gene pairs are inferred by rule, often only because both genes are linked to the same chemical, so the cited papers may not show a direct effect.

VAPA has its expression controlled by FGF2 [PMID 37664457]; INS [PMID 28628672]; NOG [PMID 27188386].
VAPA has its state changed by AQP7 [PMID 11972053, 32406909]; AQP9 [PMID 11972053, 19341753, 32406909]; AS3MT [PMID 28537708, 32406909]; CTSL [PMID 23968587, 32406909]; GSTO1 [PMID 16930657, 32406909]; OGA; PNP [PMID 12928150, 19248796, 32406909]; SLCO1B1 [PMID 16479312, 32406909].
VAPA is affected by 2,2',4,4'-Tetrabromodiphenyl ether [PMID 31675489]; 2,3,7,8-tetrachlorodibenzodioxine [PMID 29704546]; 2,4,6-tribromophenol [PMID 31675489]; 2,4-dibromophenyl 2,4,6-tribromophenyl ether [PMID 31675489]; 3,3',5,5'-tetrabromobisphenol A [PMID 31675489]; 3-isobutyl-1-methyl-7H-xanthine [PMID 28628672]; 4,4'-sulfonyldiphenol [PMID 31601247, 31945527, 34186270]; Arsenic [PMID 25304211, 33736254]; CH-223191 [PMID 29704546]; FR900359 [PMID 37730182]; Resveratrol [PMID 18089832]; acrolein [PMID 32699268]; aflatoxin B1 [PMID 27153756]; alpha-pinene [PMID 32699268]; arsenite(3-) [PMID 32406909]; benzene [PMID 19162166]; bisphenol A [PMID 31601247, 31675489, 34186270, 37567409]; bisphenol F [PMID 28628672, 34186270]; cadmium dichloride [PMID 25851441]; caffeine [PMID 35688186]; clozapine [PMID 34122009]; coumarin [PMID 35688186]; dexamethasone [PMID 28628672]; dorsomorphin [PMID 27188386]; entinostat [PMID 26272509, 27188386].
VAPA is affected by enzyme inhibitor [PMID 23301498]; fulvestrant [PMID 31601247]; glycidyl methacrylate [PMID 36641056]; hexadecanoic acid [PMID 33736254]; hydroquinone [PMID 31256213]; indometacin [PMID 28628672]; ivermectin [PMID 32959892]; methyl methanesulfonate [PMID 23649840]; methylmercury chloride [PMID 28001369]; ozone [PMID 32699268]; panobinostat [PMID 26272509, 27188386]; ribonucleotide; sunitinib [PMID 31533062]; valproic acid [PMID 23179753, 28001369]; volatile organic compound [PMID 32699268].
VAPA is in a complex with G3BP1.